Gonadal Steroid Hormones
Rattus norvegicus, Comparative Toxicogenomics Database, MeSH D012739

Gonadal Steroid Hormones deficiency results in decreased activity of protein:
- Bche (PMID 20399201)

Gonadal Steroid Hormones deficiency results in increased activity of protein:
- Bche (PMID 20399201)

Gonadal Steroid Hormones deficiency results in decreased expression of mRNA:
- Penk (PMID 12503826)

Interactions in context:
- Dronabinol inhibits the reaction [Gonadal Steroid Hormones deficiency results in decreased expression of PENK mRNA] (PMID 12503826)
- Estradiol inhibits the reaction [Gonadal Steroid Hormones deficiency results in decreased expression of PENK mRNA] (PMID 12503826)
